MNXR206804: reaction in the MetaNetX namespace

Reaction: R group 2 Coenzyme A = R total Coenzyme A
Not balanced or not checked.
Compounds:
- R group 2 Coenzyme A (MNXM1563865; vmhM:R2coa_hs), C22H31N7O17P3S*, charge -4, SMILES [*]C(=O)SCCNC(=O)CCNC(=O)[C@H](O)C(C)(C)COP(=O)([O-])OP(=O)([O-])OC[C@H]1O[C@@H](N2C=NC3=C(N)N=CN=C32)[C@H](O)[C@@H]1OP(=O)([O-])[O-]
- R total Coenzyme A (MNXM1563872; vmhM:Rtotalcoa), C22H31N7O17P3S*, charge -4, SMILES [*]C(=O)SCCNC(=O)CCNC(=O)[C@H](O)C(C)(C)COP(=O)([O-])OP(=O)([O-])OC[C@H]1O[C@@H](N2C=NC3=C(N)N=CN=C32)[C@H](O)[C@@H]1OP(=O)([O-])[O-]

The same reaction in each source database:
- VMH RTOT2: R group 2 Coenzyme A => R total Coenzyme A
